Subunit: SYNE2
Organism: Homo sapiens

Complexes listed under this subunit:
1. SYNE2 x2, FHOD1 x2 [PDB; PDB:6xf1]
2. SYNE2-TMEM67 complex: TMEM67, SYNE2 [CORUM; PMID 19596800]
3. SUN-KASH complex: SUN1, SYNE3, SYNE1, SUN3, SYNE2, SUN2 [Compleat; PMID 18396275]
4. LINC complex: SUN1, SYNE3, SYNE4, KASH5, SYNE1, SUN3, SUN5, SYNE2, SPAG4, SUN2 [SIGNOR]
5. LINC complex, SUN1-SYNE2 variant: SUN1 x2, SYNE2 x6 [ComplexPortal; PMID 33393904, 14755292, 22632968]
6. LINC complex, SUN2-SYNE2 variant: SYNE2 x6, SUN2 x2 [ComplexPortal, PDB; PMID 33393904, 14755292, 22632968; PDB:4dxs, PDB:4DXS, PDB:4fi9]